epha4a (ZFIN:ZDB-GENE-001207-7)
GO-CAM causal activity model. Organism: Danio rerio.

Annotated activities:
- epha4a acts causally upstream of or within cell-cell recognition [PMID 15797022]
- epha4a acts causally upstream of or within forebrain development [PMID 8692269]
- epha4a acts causally upstream of or within anterior/posterior pattern specification [PMID 15797022]
- epha4a acts causally upstream of or within somite development [PMID 13678588]
- epha4a acts causally upstream of or within negative regulation of collateral sprouting of intact axon in response to injury [PMID 22922411]
- epha4a acts causally upstream of or within rhombomere boundary formation [PMID 22764046]
- epha4a acts causally upstream of or within negative regulation of axon extension [PMID 22922411]
- epha4a acts causally upstream of or within optic vesicle morphogenesis [PMID 24026122]
- epha4a acts causally upstream of or within regulation of myelination [PMID 29350423]